Insulin Biosynthetic Interaction Network Component, TMEM24, Facilitates Insulin Reserve Pool Release
Insulin Biosynthetic Interaction Network Component, TMEM24, Facilitates Insulin Reserve Pool Release. Anita Pottekat, et al. Cell Rep. ;4(5):10.1016/j.celrep.2013.07.050. PMC3839581, F1

(A) Schematic for insulin maturation pathway in pancreatic β-cell. (B) Human orthologs of secretory proteins are identified, insulin: proinsulin binding ratios are calculated and plotted on a logarithmic (base2) scale. In the inset, silver stain of eluate from MIN6 cells immunoprecipitated with Control IgG (lane 1) or Protein G beads alone (lane 2) or with antibodies to proinsulin (18D2, lane 3) or insulin (K36ac10, lane 4) is shown. (C) Proteins that belong to the secretory compartment of insulin BIN are denoted as nodes (ovals; hexagons were used for proteins previously identified in proteomic studies of insulin secretory granules from INS1-E cells (; )). Proteins are arranged according to their location in the secretory pathway. Color of the node represent more binding to insulin (green), proinsulin (red) or to both (grey) based on log2 values of insulin to proinsulin binding ratios and statistical confidence (proteins with p ≥ 0.5 for differential binding to insulin/proinsulin based on a t-test are always grey). Grey lines represent the edges in the network that show direct or indirect interaction with insulin identified by insulin BIN, black straight lines represent interactions between nodes in the interactome based on PINA and blue lines connect insulin to proteins that have previous described function in insulin folding, trafficking or secretion or an association with diabetic conditions. (D) Heatmap of fifty proteins with highest fractional spectral coverage in insulin and proinsulin immunoprecipitate is shown. See also .

Candidate Homo sapiens genes, from OCR of the figure and alias matching: INS, MAP2, MARK2, HAPLN4, TUBA1B, IQGAP1, IQGAP2, KIFC1, CLASP1, CLASP2, MAP7, TUBA4A, PXDN, PXDNL, ARFGAP3, AR, IGF2, DMD, UTRN, MACF1, DST, APC, DNAJB11, DDX6, C2CD2, ATXN2, PPFIBP1, MIF, PFKL, PFKM, ERC1, ARHGEF2, GIPC1, DMXL2, ARMC10, MYO1C, PSMD2, COPB1, PSMD1, NAGA, NAMA, PLAT, ATRN, GIP
Candidate Mus musculus genes, from OCR of the figure and alias matching: sc, Map2, Mark2, Hapln4, Tuba1b, Iqgap1, Iqgap2, Kifc1, Clasp1, Clasp2, Map7, Tuba4a, Pxdn, Arfgap3, Ar, Igf2, Dmd, Utrn, Macf1, Dst, Apc, Dnajb11, Ddx6, C2cd2, Atxn2, Ppfibp1, Mif, Pfkl, Pfkm, Erc1, Arhgef2, Gipc1, Dmxl2, cla, Mapt, Armc10, Myo1c, Psmd2, Copb1, Psmd1, Naga, Plat, Atrn, Gip
